Caption: Metabolic pathways and time-ordered gene expression of anthocyanin and flavonol biosynthesis in ZS5801 and ZZB. A Heat map illustrating gene expression values from RNA-seq data across fruit developmental stages (labeled S1–S5) for both cultivars. Genes are categorized into three groups: ‘flavonol biosynthesis’, ‘early anthocyanin biosynthesis’, and ‘late anthocyanin biosynthesis’. Key enzymes highlighted include 4CL (4-Coumaric acid CoA ligase), ANS (anthocyanin synthase), AT (plant anthocyanidin transferase), C4H (cinnamate-4-hydroxylase), CHI (chalcone isomerase), CHS (chalcone synthase), DFR (dihydroflavonol reductase), F3H (flavanone 3-hydroxylase), F3’H (flavonoid 3′-hydroxylase), F3oGT (flavonol-3-oglucosyltransferase), FLS (flavonol synthase), GT (glycosyltransferases), PAL (phenylalanine ammonialyase). B Histogram displaying counts of enzyme families across anthocyanin, flavonol, and chlorophyll metabolic pathways, with categories labeled as ‘expanding’, ‘stable’, or ‘contractile’ based on gene fraction criteria. C Count of genes within different metabolic pathways for anthocyanins, flavonols, and chlorophyll. D Phylogenetic tree depicting FLS and DFR gene families within the ZS5801 and ZZB genomes, with gene IDs distinctively marked for each cultivar
Paper: Haplotype-resolved chromosomal-level genome assembly reveals regulatory variations in mulberry fruit anthocyanin content. Zhongqiang Xia, et al. Hortic Res. 2024 Jun;11(6). PMC11197311, F5
Pathway figure: Metabolic pathways and time-ordered gene expression of anthocyanin and flavonol biosynthesis in ZS5801 and ZZB
